Pathway figure: BTEX-K Ameliorates Rheumatoid Arthritis Through Regulating the NFKB and PPARG Signaling Pathways in Incomplete Freund’s Adjuvant-Induced Arthritis Mice
Paper: BTEX-K Ameliorates Rheumatoid Arthritis Through Regulating the NF-κB and PPAR-γ Signaling Pathways in Incomplete Freund’s Adjuvant-Induced Arthritis Mice. Joonpyo Hong, et al. Biomedicines. 2025 Jul;13(7). PMC12292151, F10

Caption: BTEX-K inhibiting inflammatory response via MAPK and NF-κB pathways in LPS-induced macrophages
